Organism: Pseudomonas aeruginosa PAO1
Location: Cell inner membrane; Multi-pass membrane protein
General function: Involved in transporter activity
Specific function: Transport of uracil in the cell

## Reactions
uracil[periplasm] + H+[periplasm] => uracil[cytosol] + H+[cytosol]

## Metabolites
Hydrogen ion; Uracil

## Gene Ontology
Component: cell part; membrane
Function: transporter activity
Process: establishment of localization; transmembrane transport; transport

Protein: Uracil permease (uraA, PA4647); also called Uracil transporter